The Plasmalemma Vesicle-associated Protein (PLVAP) Family (TC 8.A.215)
============================================================

Transporter Classification Database family. Class 8: Accessory Factors Involved in Transport; subclass 8.A: Auxiliary transport proteins.

The Plasmalemma Vesicle-associated Protein (PLVAP) Family PLVAP proteins are endothelial cell-specific membrane proteins involved in the formation of the diaphragms that bridge endothelial fenestrae. They are also required for the formation of stomata of caveolae and transendothelial channels. They function in microvascular permeability, endothelial fenestrae contributing to the passage of water and solutes and regulating transcellular versus paracellular flow in different organs. They play a specific role in embryonic development. Structural insights into PLVAP have been discussed, and implications for vascular endothelial diaphragms and fenestrae (Chang et al. 2023).